Myl12a (MGI:MGI:1914518)
Organism: Mus musculus
Type: Gene Ontology causal activity model

Annotated activities:
- Myl12a has glutamate receptor binding; input Grin2a [physical interaction: PMID 18945678]
- Myl12a has glutamate receptor binding; input Grin1 [physical interaction: PMID 18945678]
- Myl12a acts causally upstream of or within regulation of cell shape [mutant phenotype: PMID 21126233]
- Myl12a acts causally upstream of or within protein localization to plasma membrane (primary input Grin2a) [mutant phenotype: PMID 18945678]
- Myl12a acts causally upstream of or within protein localization to plasma membrane (primary input Grin1) [mutant phenotype: PMID 18945678]
Other statements:
- Myl12a (located in Z disc (part of cardiac muscle cell)) [direct assay: PMID 21126233]
- Myl12a (located in stress fiber) [direct assay: PMID 21126233]
- Myl12a (part of myosin II complex) [direct assay: PMID 21126233]